Molecular mechanism, regulation, and therapeutic targeting of the STAT3 signaling pathway in esophageal cancer (Review)
Molecular mechanism, regulation, and therapeutic targeting of the STAT3 signaling pathway in esophageal cancer (Review). Rui-Jie Ma, et al. Int J Oncol. 2022 Sep;61(3):105. PMC9339493, F5

LncRNAs and circRNAs regulate STAT3 signaling pathways directly and indirectly. LncRNA, long non-coding RNA; circRNA, circular RNA; STAT3, signal transducer and activator of transcription 3; IL-6, interleukin-6; miR, microRNA; JAK, Janus kinase; p-, phosphorylated.

Automatic matches of the figure's words to Homo sapiens gene names (unchecked): MIR494, LINC01535, LINC00857, MIR22HG, XIST, STAT3, ZFAS1
